HACD4
Organism: Homo sapiens
Identifier: Q5VWC8
Protein name: Very-long-chain (3R)-3-hydroxyacyl-CoA dehydratase 4

Regulation collected from pathway and interaction resources:
FOXP3 (Forkhead box protein P3) regulates transcription of HACD4 [HTRIdb; PMID 20554955]

Intercellular roles and location: intracellular, transmembrane